A biochemical reaction

## Equation
Maleic acid + Ammonia <=> Maleamate + H2O

## Compounds
* H2O (C00001, H2O)
* Ammonia (C00014, NH3)
* Maleic acid (C01384, C4H4O4)
* Maleamate (C01596, C4H5NO3)

## Substrate-product pairs
* Maleic acid / Maleamate (RC00950)

## Pathways
* Nicotinate and nicotinamide metabolism (map00760)
* Metabolic pathways (map01100)
* Microbial metabolism in diverse environments (map01120)

## Modules
* Nicotinate degradation, nicotinate => fumarate (M00622)

The reaction described above: maleamate amidohydrolase
KEGG reaction R03540

## Enzymes
* maleamate amidohydrolase (EC 3.5.1.107)

## Orthologs
* maleamate amidohydrolase (nicF, K13995)

## Cross-references
* RHEA: 27388
